Reaction: NAD+ + cis-1,2-Dihydro-3-ethylcatechol <-> NADH + H+ + 3-Ethylcatechol (SABIO-RK)